Organism: Homo sapiens
EC: 3.1.3.16
Location: Nucleus; Cytoplasm; Cytoplasm; cytoskeleton; Chromosome; centromere; spindle pole
General function: Involved in hydrolase activity
Specific function: PP2A can modulate the activity of phosphorylase B kinase casein kinase 2, mitogen-stimulated S6 kinase, and MAP-2 kinase.
Domains: Metallophos (PF00149)

Reactions:
A phosphoprotein + Water = a protein + Phosphate (experimental data)

Pathways:
Chagas disease (map05142); Dopaminergic synapse (map04728); Hepatitis C (map05160); Hippo signaling pathway (map04390); Long-term depression (map04730); mRNA surveillance pathway (map03015); Oocyte meiosis (map04114); PI3K-Akt signaling pathway (map04151); TGF-beta signaling pathway (map04350); Tight junction (map04530)

Associated metabolites:
Fe2+; Manganese; Phosphate; Calcium; Water; alpha-Tocopherol (PMID 17139284, 17016423)

Gene Ontology:
Biological process: response to antibiotic; response to hydrogen peroxide; fibroblast growth factor receptor signaling pathway; negative regulation of apoptotic process; regulation of gene expression; protein dephosphorylation; negative regulation of Ras protein signal transduction; proteasomal ubiquitin-dependent protein catabolic process
Cellular component: spindle pole; chromosome, centromeric region; protein phosphatase type 2A complex; nucleus; cytosol
Function: catalytic activity; hydrolase activity
Molecular function: protein serine/threonine phosphatase activity; metal ion binding

References:
PMID 15489334, PMID 10318862, PMID 2837763, PMID 1846293, PMID 8206937, PMID 2555176, PMID 16541025, PMID 2849765, PMID 2153055

Protein: Serine/threonine-protein phosphatase 2A catalytic subunit beta isoform (gene PPP2CB, UniProt P62714, HMDBP08685, locus 8p12); also called PP2A-beta